A KEGG ortholog group

Diseases
  Neurodevelopmental disorder with microcephaly (H02461)

Functional classification
  KEGG Orthology (KO) > Brite Hierarchies > Protein families: genetic information processing > Membrane trafficking
  Membrane trafficking > Endosome - Golgi transport > Tethering complex > TRAPP complex II
  Membrane trafficking > Endoplasmic reticulum (ER) - Golgi transport > Forward pathways > TRAPP complex I

The ortholog described above: trafficking protein particle complex subunit 6
KEGG ortholog K20304
Symbol: TRAPPC6, TRS33

Genes in model organisms
  Homo sapiens (human): TRAPPC6B, TRAPPC6A
  Mus musculus (house mouse): Trappc6a, Trappc6b
  Drosophila melanogaster (fruit fly): Trs33
  Caenorhabditis elegans (nematode): trpp-6
  Saccharomyces cerevisiae (budding yeast): TRS33
  Arabidopsis thaliana (thale cress): AT3G05000
  Rattus norvegicus (rat): Trappc6b, Trappc6a
  Danio rerio (zebrafish): trappc6bl, trappc6b
  Schizosaccharomyces pombe (fission yeast): trs33
  Oryza sativa japonica (Japanese rice): 4342949, 4346489

References
  Yip CK et al. Molecular architecture of the TRAPPII complex and implications for vesicle tethering. Nat Struct Mol Biol 17:1298-304 (2010) doi:10.1038/nsmb.1914
